Organism: Homo sapiens
Assembly: Heteropentamer

Components:
1. GABRD (Gamma-aminobutyric acid receptor subunit delta, UniProt O14764), 1 copy
2. GABRB3 (Gamma-aminobutyric acid receptor subunit beta-3, UniProt P28472), 2 copies
3. GABRA4 (Gamma-aminobutyric acid receptor subunit alpha-4, UniProt P48169), 2 copies

Ligands: Histamine (CHEBI:35678); Gamma-aminobutyric acid (CHEBI:16865); Benzodiazepines (CHEBI:22720)
Disease: Childhood absence epilepsy (CAE) [MONDO:0010826]: a familial partial pediatric epilepsy syndrome usually occurring in children between the ages of 4 and 10 years. CAE is characterized by frequent (multiple per day) absence seizures associated with an increased rates of adverse behavioral, psychiatric, language, and cognitive comorbidities.; Generalized epilepsy with febrile seizures-plus (GEFS+) [MONDO:0018214]: a familial epilepsy syndrome in which family members display a seizure disorder from the GEFS+ spectrum which ranges from simple febrile seizures to the more severe phenotype of myoclonic-astatic epilepsy or Dravet syndrome.; Juvenile myoclonic epilepsy [MONDO:0009696]: Juvenile myoclonic epilepsy is the most common hereditary idiopathic generalized epilepsy syndrome and is characterized by myoclonic jerks of the upper limbs on awakening, generalized tonic-clonic seizures manifesting during adolescence and triggered by sleep deprivation, alcohol intake, and cognitive activities, and typical absence seizures (30% of cases).
Rhea reactions: RHEA:29823
PDB structures: 7QN9, 7QNC, 7QN7
EMDB maps: EMD-14071, EMD-14067, EMD-14074, EMD-14069
ChEMBL targets: CHEMBL3430899
Evidence: physical interaction evidence used in manual assertion (ECO:0000353); wwpdb:7QN5
References: PMID 18790874, PMID 34417930, PMID 35355020

Complex: GABA-A receptor, alpha4-beta3-delta
Complex Portal accession: CPX-2954
Also called: GABRA4-GABRB3-GABRD receptor; Gamma-aminobutyric acid (GABA-A) receptor; GABA-A (a4-b3-d) receptor; GABA-A receptor alpha4-beta3-delta

Ligand-gated chloride channel which acts as the main driver of fast inhibitory neurotransmission in the nervous system. GABA (CHEBI:16865), the major inhibitory neurotransmitter in the vertebrate brain, mediates neuronal inhibition by binding to the GABA/benzodiazepine receptor and opening a chloride ion-selective pore. GABA-A receptor (alpha-4/beta-3/delta) binds both GABA and histamine (CHEBI:35678), adding to the speculation that it acts as a coincidence detector in the regulation of sleep and wakefulness. GABA-A receptors assemble in specific combinations of receptor subunits from a pool of nineteen in a cell-type specific manner, giving rise to receptors with distinct distributions and functions in both physiological and disease states. Their many allosteric sites, which bind compounds with anticonvulsant, anti-anxiety, analgesic, sedative and anaesthetic properties make GABA-A receptors attractive drug targets.

Properties: Receptor components comprise an extracellular domain (ECD) rich in beta-sheets, a transmembrane domain (TMD) consisting of four alpha helices, and two intracellular, unstructured loops; a short M1-2 and a longer M3-4 loop, connecting the alpha-helices. The ECDs harbor the sites for the natural agonist GABA and drugs, such as benzodiazepines, while the TMD hosts the binding site for allosteric modulators such as endogenous neurosteroids.

Gene Ontology: GABA-A receptor complex (GO:1902711); GABA-A receptor activity (GO:0004890); extracellular ligand-gated ion channel activity (GO:0005230); chloride channel activity (GO:0005254); gamma-aminobutyric acid signaling pathway (GO:0007214); benzodiazepine receptor activity (GO:0008503); neurotransmitter receptor activity (GO:0030594); synaptic transmission, GABAergic (GO:0051932); chloride transmembrane transport (GO:1902476)